Slc40a1 (solute carrier family 40 (iron-regulated transporter), member 1)
Mus musculus, PhosphoSitePlus regulatory sites

Protein type: Membrane protein, integral; Membrane protein, multi-pass; Transporter; Transporter, SLC family
UniProt: Q9JHI9

Modified sites with a known effect (2):
- K240 ubiquitylation: LAVKAALkVEESELK | domain FPN1 | function: sumoylation; ubiquitination; intracellular localization | note: Sumoylation of K240E mutation impedes Fpn trafficking and is diffused throughout the cytoplasm, and affects iron homeostasis. | PMID 33490642
- K253 ubiquitylation: LKQLTSPkDTEPKPL | domain FPN1 | function: receptor internalization, induced; protein degradation | note: SLC401A K253 internalization;  regulation of iron transport (promotes aceruloplasminemia-an iron overload disease) | PMID 17541408
